Curated model of A. baumannii AB5075 (BioModels MODEL2406250009): Fatty acid degradation
Organism: Acinetobacter baumannii AB5075
35 reactions and 23 genes.
The model assigns no subsystems; reactions are grouped by the KEGG pathway of their KEGG reaction, so a group may be only a fragment of its pathway.

- Butanoyl-CoA + FAD ⇌ Crotonoyl-CoA + FADH2 in the cytosol. Acyl-CoA dehydrogenase (butanoyl-CoA) (EC 1.3.99.3, 1.3.3.6, 1.3.8.1, 1.3.8.7, 1.3.99.-), encoded by ABUW_2467 or ABUW_2194 or ABUW_1227 or ABUW_0606 or ABUW_2193 or ABUW_2460 or ABUW_3780.
- (S)-3-Hydroxybutanoyl-CoA ⇌ Crotonoyl-CoA + H2O in the cytosol. 3-hydroxyacyl-CoA dehydratase (3-hydroxybutanoyl-CoA) (EC 4.2.1.55, 4.2.1.150, 4.2.1.17), encoded by ABUW_3572 or ABUW_0488 or ABUW_3307 or ABUW_3779.
- FAD + Octanoyl-CoA (n-C8:0CoA) ⇌ FADH2 + Trans-Oct-2-enoyl-CoA in the cytosol. Acyl-CoA dehydrogenase (octanoyl-CoA) (EC 1.3.99.3, 1.3.3.6, 1.3.8.7, 1.3.8.8, 1.3.99.-), encoded by ABUW_2460 or ABUW_2193 or ABUW_0606 or ABUW_1227 or ABUW_2194 or ABUW_2467.
- (S)-3-Hydroxyoctanoyl-CoA ⇌ H2O + Trans-Oct-2-enoyl-CoA in the cytosol. 3-hydroxyacyl-CoA dehydratase (3-hydroxyoctanoyl-CoA) (EC 4.2.1.74, 4.2.1.17), encoded by ABUW_3572 or ABUW_0488 or ABUW_3307 or ABUW_3779.
- Dodecanoyl-CoA (n-C12:0CoA) + FAD → Trans-Dodec-2-enoyl-CoA + FADH2 in the cytosol. Acyl-CoA dehydrogenase (dodecanoyl-CoA) (EC 1.3.99.3, 1.3.3.6, 1.3.8.7, 1.3.8.8, 1.3.99.-), encoded by ABUW_2460 or ABUW_2193 or ABUW_0606 or ABUW_1227 or ABUW_2194 or ABUW_2467.
- (S)-3-Hydroxydodecanoyl-CoA ⇌ Trans-Dodec-2-enoyl-CoA + H2O in the cytosol. 3-hydroxyacyl-CoA dehydratase (3-hydroxydodecanoyl-CoA) (EC 4.2.1.74, 4.2.1.17), encoded by ABUW_3572 or ABUW_0488 or ABUW_3779.
- FAD + Tetradecanoyl-CoA (n-C14:0CoA) ⇌ FADH2 + Trans-Tetradec-2-enoyl-CoA in the cytosol. Acyl-CoA dehydrogenase (tetradecanoyl-CoA) (EC 1.3.99.3, 1.3.3.6, 1.3.8.7, 1.3.8.8, 1.3.8.9, 1.3.99.-), encoded by ABUW_2460 or ABUW_2193 or ABUW_0606 or ABUW_1227 or ABUW_2194 or ABUW_2467.
- (S)-3-Hydroxytetradecanoyl-CoA ⇌ H2O + Trans-Tetradec-2-enoyl-CoA in the cytosol. 3-hydroxyacyl-CoA dehydratase (3-hydroxytetradecanoyl-CoA) (EC 4.2.1.74, 4.2.1.17), encoded by ABUW_3572 or ABUW_0488 or ABUW_3307 or ABUW_3779.
- ATP + CoA + Hexadecanoate (n-C16:0) → AMP + Palmitoyl-CoA (n-C16:0CoA) + Diphosphate in the cytosol. Fatty acid  CoA ligase  hexadecanoate (EC 6.2.1.3), encoded by ABUW_2450 or ABUW_3773.
- FAD + Palmitoyl-CoA (n-C16:0CoA) ⇌ FADH2 + Trans-Hexadec-2-enoyl-CoA in the cytosol. Acyl-CoA dehydrogenase (hexadecanoyl-CoA) (EC 1.3.99.3, 1.3.3.6, 1.3.8.7, 1.3.8.8, 1.3.8.9, 1.3.99.-), encoded by ABUW_2460 or ABUW_2193 or ABUW_0606 or ABUW_1227 or ABUW_2194 or ABUW_2467.
- (S)-3-Hydroxyhexadecanoyl-CoA ⇌ H2O + Trans-Hexadec-2-enoyl-CoA in the cytosol. 3-hydroxyacyl-CoA dehydratase (3-hydroxyhexadecanoyl-CoA) (EC 4.2.1.74, 4.2.1.17), encoded by ABUW_3572 or ABUW_0488 or ABUW_3307 or ABUW_3779.
- ATP + CoA + Glutarate → ADP + Phosphate + Glutaryl-CoA in the cytosol. Glutaryl-CoA synthetase (EC 6.2.1.6), encoded by ABUW_0876.
- FAD + H+ + Glutaryl-CoA → Crotonoyl-CoA + CO2 + FADH2 in the cytosol. Glutaryl-CoA dehydrogenase (citosol) (EC 1.3.99.7, 1.3.8.6), encoded by ABUW_3214.
- 2 Acetyl-CoA ⇌ Acetoacetyl-CoA + CoA in the cytosol. Acetyl-CoA C-acetyltransferase (EC 2.3.1.9), encoded by ABUW_1872 or ABUW_0647 or ABUW_0638 or ABUW_1674 or ABUW_3573.
- Acetoacetyl-CoA + H+ + NADH ⇌ (S)-3-Hydroxybutanoyl-CoA + NAD+ in the cytosol. 3-hydroxyacyl-CoA dehydrogenase (acetoacetyl-CoA) (EC 1.1.1.35), encoded by ABUW_2623.
- (S)-3-Hydroxybutanoyl-CoA + NAD+ → Acetoacetyl-CoA + H+ + NADH in the cytosol. 3-hydroxyacyl-CoA dehydrogenase (acetoacetyl-CoA) (EC 1.1.1.35), encoded by ABUW_1572 or ABUW_0681 or ABUW_3572.
- Acetoacetyl-CoA + CoA → 2 Acetyl-CoA in the cytosol. 3-ketoacyl-CoA thiolase (EC 2.3.1.9), encoded by ABUW_1674 or ABUW_0647 or ABUW_3573.
- Acetyl-CoA + Butanoyl-CoA ⇌ 3-Oxohexanoyl-CoA + CoA in the cytosol. Acetyl-CoA C-acyltransferase (butanoyl-CoA) (r) (EC 2.3.1.9, 2.3.1.16), encoded by ABUW_1674 or ABUW_0638 or ABUW_0647 or ABUW_3573.
- 3-Oxohexanoyl-CoA + H+ + NADH ⇌ (S)-3-Hydroxyhexanoyl-CoA + NAD+ in the cytosol. 3-hydroxyacyl-CoA dehydrogenase (3-oxohexanoyl-CoA) (EC 1.1.1.35, 1.1.1.211), encoded by ABUW_2623.
- (S)-3-Hydroxyhexanoyl-CoA ⇌ H2O + Trans-Hex-2-enoyl-CoA in the cytosol. 3-hydroxyacyl-CoA dehydratase (3-hydroxyhexanoyl-CoA) (EC 4.2.1.74, 4.2.1.17), encoded by ABUW_3572 or ABUW_0488 or ABUW_3307 or ABUW_3779.
- (S)-3-Hydroxyhexanoyl-CoA + NAD+ → 3-Oxohexanoyl-CoA + H+ + NADH in the cytosol. 3-hydroxyacyl-CoA dehydrogenase (3-oxohexanoyl-CoA) (EC 1.1.1.35, 1.1.1.211), encoded by ABUW_1572 or ABUW_0681 or ABUW_3572.
- Acetyl-CoA + Octanoyl-CoA (n-C8:0CoA) ⇌ 3-Oxodecanoyl-CoA + CoA in the cytosol. Acetyl-CoA C-acyltransferase (octanoyl-CoA) (r) (EC 2.3.1.9, 2.3.1.16), encoded by ABUW_1674 or ABUW_0638 or ABUW_0647 or ABUW_3573.
- 3-Oxodecanoyl-CoA + H+ + NADH ⇌ (S)-3-Hydroxydecanoyl-CoA + NAD+ in the cytosol. 3-hydroxyacyl-CoA dehydrogenase (3-oxodecanoyl-CoA) (EC 1.1.1.35, 1.1.1.211), encoded by ABUW_2623.
- (S)-3-Hydroxydecanoyl-CoA ⇌ Trans-Dec-2-enoyl-CoA + H2O in the cytosol. 3-hydroxyacyl-CoA dehydratase (3-hydroxydecanoyl-CoA) (EC 4.2.1.74, 4.2.1.17), encoded by ABUW_3572 or ABUW_0488 or ABUW_3307 or ABUW_3779.
- (S)-3-Hydroxydecanoyl-CoA + NAD+ → 3-Oxodecanoyl-CoA + H+ + NADH in the cytosol. 3-hydroxyacyl-CoA dehydrogenase (3-oxodecanoyl-CoA) (EC 1.1.1.35, 1.1.1.211), encoded by ABUW_1572 or ABUW_0681 or ABUW_3572.
- Acetyl-CoA + Dodecanoyl-CoA (n-C12:0CoA) ⇌ 3-Oxotetradecanoyl-CoA + CoA in the cytosol. Acetyl-CoA C-acyltransferase (dodecanoyl-CoA) (r) (EC 2.3.1.9, 2.3.1.16), encoded by ABUW_1674 or ABUW_0638 or ABUW_0647 or ABUW_3573.
- 3-Oxotetradecanoyl-CoA + H+ + NADH ⇌ (S)-3-Hydroxytetradecanoyl-CoA + NAD+ in the cytosol. 3-hydroxyacyl-CoA dehydrogenase (3-oxotetradecanoyl-CoA) (EC 1.1.1.35, 1.1.1.211), encoded by ABUW_2623.
- (S)-3-Hydroxytetradecanoyl-CoA + NAD+ → 3-Oxotetradecanoyl-CoA + H+ + NADH in the cytosol. 3-hydroxyacyl-CoA dehydrogenase (3-oxotetradecanoyl-CoA) (EC 1.1.1.35, 1.1.1.211), encoded by ABUW_1572 or ABUW_0681 or ABUW_3572.
- Acetyl-CoA + Tetradecanoyl-CoA (n-C14:0CoA) ⇌ 3-Oxohexadecanoyl-CoA + CoA in the cytosol. Acetyl-CoA C-acyltransferase (tetradecanoyl-CoA) (r) (EC 2.3.1.9, 2.3.1.155, 2.3.1.16), encoded by ABUW_1674 or ABUW_0638 or ABUW_0647 or ABUW_3573.
- 3-Oxohexadecanoyl-CoA + H+ + NADH ⇌ (S)-3-Hydroxyhexadecanoyl-CoA + NAD+ in the cytosol. 3-hydroxyacyl-CoA dehydrogenase (3-oxohexadecanoyl-CoA) (EC 1.1.1.35, 1.1.1.211), encoded by ABUW_2623.
- (S)-3-Hydroxyhexadecanoyl-CoA + NAD+ → 3-Oxohexadecanoyl-CoA + H+ + NADH in the cytosol. 3-hydroxyacyl-CoA dehydrogenase (3-oxohexadecanoyl-CoA) (EC 1.1.1.35, 1.1.1.211), encoded by ABUW_1572 or ABUW_0681 or ABUW_3572.
- 3-Oxooctanoyl-CoA + H+ + NADH ⇌ (S)-3-Hydroxyoctanoyl-CoA + NAD+ in the cytosol. 3-hydroxyacyl-CoA dehydrogenase (3-oxooctanoyl-CoA) (EC 1.1.1.35, 1.1.1.211), encoded by ABUW_2623.
- (S)-3-Hydroxyoctanoyl-CoA + NAD+ → 3-Oxooctanoyl-CoA + H+ + NADH in the cytosol. 3-hydroxyacyl-CoA dehydrogenase (3-oxooctanoyl-CoA) (EC 1.1.1.35, 1.1.1.211), encoded by ABUW_1572 or ABUW_0681 or ABUW_3572.
- 3-Oxododecanoyl-CoA + H+ + NADH ⇌ (S)-3-Hydroxydodecanoyl-CoA + NAD+ in the cytosol. 3-hydroxyacyl-CoA dehydrogenase (3-oxododecanoyl-CoA) (EC 1.1.1.35, 1.1.1.211), encoded by ABUW_2623.
- (S)-3-Hydroxydodecanoyl-CoA + NAD+ → 3-Oxododecanoyl-CoA + H+ + NADH in the cytosol. 3-hydroxyacyl-CoA dehydrogenase (3-oxododecanoyl-CoA) (EC 1.1.1.35, 1.1.1.211), encoded by ABUW_1572 or ABUW_0681 or ABUW_3572.